Phenethylamines
Mus musculus, Comparative Toxicogenomics Database, MeSH D010627

Interactions in context:
- MAOA mutant form results in increased abundance of Phenethylamines (PMID 11834493)
- MAOB mutant form results in increased abundance of Phenethylamines (PMID 11834493)
